EC 2.7.11.12: cGMP-dependent protein kinase

Other names: 3':5'-cyclic GMP-dependent protein kinase; cGMP-dependent protein kinase Ibeta; guanosine 3':5'-cyclic monophosphate-dependent protein kinase; PKG; PKG 1alpha; PKG 1beta; PKG II
Class: Transferases (EC 2.-.-.-) > Transferring phosphorus-containing groups (EC 2.7.-.-) > Protein-serine/threonine kinases (EC 2.7.11.-)
Reaction catalysed:
- L-seryl-[protein] + ATP = O-phospho-L-seryl-[protein] + ADP + H(+)
- L-threonyl-[protein] + ATP = O-phospho-L-threonyl-[protein] + ADP + H(+)
Rhea reactions: L-seryl-[protein] + ATP = O-phospho-L-seryl-[protein] + ADP + H(+) (RHEA:17989); L-threonyl-[protein] + ATP = O-phospho-L-threonyl-[protein] + ADP + H(+) (RHEA:46608)
Comments:
- cGMP is required to activate this enzyme.
- The enzyme occurs as a dimer in higher eukaryotes.
- The C-terminal region of each polypeptide chain contains the catalytic domain that includes the ATP and protein substrate binding sites.
- This domain catalyzes the phosphorylation by ATP to specific serine or threonine residues in protein substrates.
- The enzyme also has two allosteric cGMP-binding sites (sites A and B).
- Binding of cGMP causes a conformational change that is associated with activation of the kinase.
- Formerly EC 2.7.1.37.
Cofactors recorded on its proteins: Mg(2+) (9)

Swiss-Prot proteins (18 in 14 organisms):
- Bos taurus (Bovine): PRKG1 (P00516)
- Caenorhabditis briggsae: egl-4 (A8X6H1)
- Caenorhabditis elegans: egl-4 (O76360)
- Drosophila melanogaster (Fruit fly): Pkg21D (Q03042), for (Q03043), for (P32023)
- Eimeria tenella (Coccidian parasite): PKG (Q8MMZ8)
- Homo sapiens (Human): PRKG1 (Q13976), PRKG2 (Q13237)
- Mus musculus (Mouse): Prkg1 (P0C605), Prkg2 (Q61410)
- Oryctolagus cuniculus (Rabbit): PRKG1 (O77676)
- Plasmodium berghei (strain Anka): PKG (A0A509AKL0)
- Plasmodium falciparum (isolate 3D7): PKG (Q8I719)
- Plasmodium falciparum (isolate NF54): PKG (W7JX98)
- Plasmodium vivax (strain Salvador I): PKG (A5K0N4)
- Rattus norvegicus (Rat): Prkg2 (Q64595)
- Toxoplasma gondii: PKG (Q8MMZ7)
